Organism: Homo sapiens (Human)

Member: Beta-ureidopropionase, gene UPB1, UniProt Q9UBR1, EC 3.5.1.6
  3-(carbamoylamino)propanoate + H2O + 2 H(+) => beta-alanine + NH4(+) + CO2 [RHEA:11184] PMID:10415095, PMID:10542323, PMID:11508704, PMID:22525402, PMID:24526388, PMID:29976570
  3-(carbamoylamino)-2-methylpropanoate + H2O + 2 H(+) => (R)-3-amino-2-methylpropanoate + NH4(+) + CO2 [RHEA:37339] PMID:22525402, PMID:24526388
  Regulation: Strongly inhibited by 50 mM Zn(2+). Not inhibited by EDTA. Competitively inhibited by beta-alanine, 5-aminolevulinic acid (ALA), beta-aminoisobutyrate and 4-ureidobutyrate.
  Location: Cytoplasm
  Evidence for the pathway: experimental (PMID:10415095, PMID:10542323, PMID:11508704, PMID:22525402, PMID:24526388, PMID:29976570)

Pathway: pyrimidine nucleotide metabolism (nucleotide metabolism) in Homo sapiens (Human).
